MNXR173235: L-Arabitol:NADP+ 1-oxidoreductase

Reaction: H(+) (MNXM1) + alpha-L-arabinofuranose (MNXM735718) + NADPH (MNXM738702) = NADP(+) (MNXM5) + L-arabinitol (MNXM740330)
Mass and charge balanced.
Compounds:
- H(+) (MNXM1; mnx:PROTON), H, charge 1, SMILES [H+]
- alpha-L-arabinofuranose (MNXM735718; chebi:28772), C5H10O5, charge 0, SMILES OC[C@@H]1O[C@@H](O)[C@H](O)[C@H]1O
- NADPH (MNXM738702; chebi:57783), C21H26N7O17P3, charge -4, SMILES NC(=O)C1=CN([C@@H]2O[C@H](COP(=O)([O-])OP(=O)([O-])OC[C@H]3O[C@@H](N4C=NC5=C4N=CN=C5N)[C@H](OP(=O)([O-])[O-])[C@@H]3O)[C@@H](O)[C@H]2O)C=CC1
- NADP(+) (MNXM5; chebi:58349), C21H25N7O17P3, charge -3, SMILES NC(=O)C1=CC=C[N+]([C@@H]2O[C@H](COP(=O)([O-])OP(=O)([O-])OC[C@H]3O[C@@H](N4C=NC5=C4N=CN=C5N)[C@H](OP(=O)([O-])[O-])[C@@H]3O)[C@@H](O)[C@H]2O)=C1
- L-arabinitol (MNXM740330; chebi:18403), C5H12O5, charge 0, SMILES OC[C@H](O)C(O)[C@@H](O)CO
EC numbers: 1.1.1.21 (aldose reductase)

The same reaction in each source database:
- ModelSEED rxn15241 (L-Arabitol:NADP+ 1-oxidoreductase; ALR2; NADPH-aldopentose reductase; NADPH-aldose reductase; R01759; aldehyde reductase; alditol:NAD(P)+ 1-oxidoreductase; alditol:NADP oxidoreductase; alditol:NADP+ 1-oxidoreductase; aldose reductase; polyol dehydrogenase (NADP+)): NADP + L-Lyxitol = NADPH + H+ + alpha-L-Arabinose
- ModelSEED rxn37796 (RXN-8772.d.araexp.CPD-12045; ALR2; L-Arabitol:NADP+ 1-oxidoreductase; NADPH-aldopentose reductase; NADPH-aldose reductase; aldehyde reductase; alditol:NAD(P)+ 1-oxidoreductase; alditol:NADP oxidoreductase; alditol:NADP+ 1-oxidoreductase; aldose reductase; polyol dehydrogenase (NADP+)): NADP + L-Lyxitol = NADPH + H+ + alpha-L-Arabinose
